Reaction catalysed:
- glycine + O2 + H2O = glyoxylate + H2O2 + NH4(+)
Rhea reactions: glycine + O2 + H2O = glyoxylate + H2O2 + NH4(+) (RHEA:11532); N-ethylglycine + O2 + H2O = ethylamine + glyoxylate + H2O2 (RHEA:12472); sarcosine + O2 + H2O = methylamine + glyoxylate + H2O2 (RHEA:15165); D-alanine + O2 + H2O = pyruvate + H2O2 + NH4(+) (RHEA:22688)
Cofactors recorded on its proteins: FAD (8)
Pathways recorded on its proteins:
- Cofactor biosynthesis; thiamine diphosphate biosynthesis (8)

Swiss-Prot proteins (8 in 8 organisms):
- Bacillus licheniformis: thiO (S5FMM4)
- Bacillus subtilis (strain 168): thiO (O31616)
- Geobacillus kaustophilus (strain HTA426): thiO (Q5L2C2)
- Nostoc sp. (strain PCC 7120 / SAG 25.82 / UTEX 2576): thiO/thiG (Q8YRC9)
- Pseudomonas aeruginosa (strain ATCC 15692 / DSM 22644 / CIP 104116 / JCM 14847 / LMG 12228 / 1C / PRS 101 / PAO1): thiO (P33642)
- Pseudomonas putida (strain ATCC 47054 / DSM 6125 / CFBP 8728 / NCIMB 11950 / KT2440): thiO (Q88Q83)
- Synechocystis sp. (strain ATCC 27184 / PCC 6803 / Kazusa): thiO/thiG (Q55710)
- Trichormus variabilis (strain ATCC 29413 / PCC 7937) (Anabaena variabilis): thiO/thiG (Q3M859)

This is EC 1.4.3.19, glycine oxidase.
Class: Oxidoreductases (EC 1.-.-.-) > Acting on the CH-NH2 group of donors (EC 1.4.-.-) > With oxygen as acceptor (EC 1.4.3.-)
Comments:
- The enzyme from Bacillus subtilis is active with glycine, sarcosine, N-ethylglycine, D-alanine, D-alpha-aminobutyrate, D-proline, D-pipecolate and N-methyl-D-alanine.
- It differs from EC 1.4.3.3 due to its activity on sarcosine and D-pipecolate.
- The intermediate 2-iminoacetate is used directly by EC 2.8.1.10.
